Reaction: (R)-lactate (MNXM1371362) + plastoquinone-9 (MNXM732531) = pyruvate (MNXM23) + plastoquinol A (MNXM680680)
Not balanced or not checked.
Compounds:
- (R)-lactate (MNXM1371362; chebi:16004), C3H5O3, charge -1, SMILES C[C@@H](O)C(=O)[O-]
- plastoquinone-9 (MNXM732531; chebi:28377), C53H80O2, charge 0, SMILES CC(C)=CCC/C(C)=C/CC/C(C)=C/CC/C(C)=C/CC/C(C)=C/CC/C(C)=C/CC/C(C)=C/CC/C(C)=C/CC/C(C)=C/CC1=CC(=O)C(C)=C(C)C1=O
- pyruvate (MNXM23; chebi:15361), C3H3O3, charge -1, SMILES CC(=O)C(=O)[O-]
- plastoquinol A (MNXM680680; seedM:cpd29046)

The same reaction in each source database:
- ModelSEED: 2 H+ + D-Lactate + Plastoquinone A = Pyruvate + plastoquinol A

Names: DLACTDEHYDROGFAD-RXN.c.plantexp.CPDQT-459_PLASTOQUINONE-9; DLACTDEHYDROGFAD-RXN.w.plantexp.CPDQT-459_PLASTOQUINONE-9
EC numbers: 1.1.-.-
Source identifiers: ModelSEED rxn37593, ModelSEED rxn37597
MetaNetX MNXR182409
